# GRIK1
Organism: Homo sapiens
Protein name: Glutamate receptor ionotropic, kainate 1

Ligands in cell-cell communication lists:
1. L-Glutamic acid: listed by MEBOCOST, MetaLinksDB; metabolite receptor; metabolite activation; score 996
2. CDH2 (Cadherin-2): listed by NicheNet v1; predicted
3. GLS+SLC17A6: listed by OmniPath ligrecextra; PMID 24155668, 14612154
4. GLS+SLC17A7: listed by OmniPath ligrecextra; PMID 24155668, 14612154
5. GLS+SLC17A8: listed by OmniPath ligrecextra; PMID 24155668, 14612154
6. GLS+SLC1A1: listed by OmniPath ligrecextra; PMID 24155668, 14612154
7. GLS+SLC1A2: listed by OmniPath ligrecextra; PMID 24155668, 14612154
8. GLS+SLC1A3: listed by OmniPath ligrecextra; PMID 24155668, 14612154
9. GLS+SLC1A6: listed by OmniPath ligrecextra; PMID 24155668, 14612154
10. GLS+SLC1A7: listed by OmniPath ligrecextra; PMID 24155668, 14612154
11. GLS2+SLC17A6: listed by OmniPath ligrecextra; PMID 24155668, 14612154
12. GLS2+SLC17A7: listed by OmniPath ligrecextra; PMID 24155668, 14612154
13. GLS2+SLC17A8: listed by OmniPath ligrecextra; PMID 24155668, 14612154
14. GLS2+SLC1A1: listed by OmniPath ligrecextra; PMID 24155668, 14612154
15. GLS2+SLC1A2: listed by OmniPath ligrecextra; PMID 24155668, 14612154
16. GLS2+SLC1A3: listed by OmniPath ligrecextra; PMID 24155668, 14612154
17. GLS2+SLC1A6: listed by OmniPath ligrecextra; PMID 24155668, 14612154
18. GLS2+SLC1A7: listed by OmniPath ligrecextra; PMID 24155668, 14612154
19. Glu (made or released through GLS+SLC17A6+SLC17A7+SLC17A8): listed by NeuronChatDB; Neurotransmitter
20. Glutamate (made or released through SLC17A6+GLS): listed by CellPhoneDB v5; Signaling by Glutamate; ligand-receptor
21. Glutamate (made or released through SLC17A6+GLS2): listed by CellPhoneDB v5; Signaling by Glutamate; ligand-receptor
22. Glutamate (made or released through SLC17A7+GLS): listed by CellPhoneDB v5; Signaling by Glutamate; ligand-receptor
23. Glutamate (made or released through SLC17A7+GLS2): listed by CellPhoneDB v5; Signaling by Glutamate; ligand-receptor
24. Glutamate (made or released through SLC17A8+GLS): listed by CellPhoneDB v5; Signaling by Glutamate; ligand-receptor
25. Glutamate (made or released through SLC17A8+GLS2): listed by CellPhoneDB v5; Signaling by Glutamate; ligand-receptor
26. Glutamate (made or released through SLC1A1+GLS): listed by CellPhoneDB v5; Signaling by Glutamate; ligand-receptor
27. Glutamate (made or released through SLC1A1+GLS2): listed by CellPhoneDB v5; Signaling by Glutamate; ligand-receptor
28. Glutamate (made or released through SLC1A2+GLS): listed by CellPhoneDB v5; Signaling by Glutamate; ligand-receptor
29. Glutamate (made or released through SLC1A2+GLS2): listed by CellPhoneDB v5; Signaling by Glutamate; ligand-receptor
30. Glutamate (made or released through SLC1A3+GLS): listed by CellPhoneDB v5; Signaling by Glutamate; ligand-receptor
31. Glutamate (made or released through SLC1A3+GLS2): listed by CellPhoneDB v5; Signaling by Glutamate; ligand-receptor
32. Glutamate (made or released through SLC1A6+GLS): listed by CellPhoneDB v5; Signaling by Glutamate; ligand-receptor
33. Glutamate (made or released through SLC1A6+GLS2): listed by CellPhoneDB v5; Signaling by Glutamate; ligand-receptor
34. Glutamate (made or released through SLC1A7+GLS): listed by CellPhoneDB v5; Signaling by Glutamate; ligand-receptor
35. Glutamate (made or released through SLC1A7+GLS2): listed by CellPhoneDB v5; Signaling by Glutamate; ligand-receptor
36. L-Aspartic acid: listed by MetaLinksDB; metabolite activation; score 908
37. SLC17A6+GLS: listed by CellChatDB v2; Glutamate signalling; non-protein signaling; PMID 24155668, 14612154
38. SLC17A6+GLS2: listed by CellChatDB v2; Glutamate signalling; non-protein signaling; PMID 24155668, 14612154
39. SLC17A7+GLS: listed by CellChatDB v2; Glutamate signalling; non-protein signaling; PMID 24155668, 14612154
40. SLC17A7+GLS2: listed by CellChatDB v2; Glutamate signalling; non-protein signaling; PMID 24155668, 14612154
41. SLC17A8+GLS: listed by CellChatDB v2; Glutamate signalling; non-protein signaling; PMID 24155668, 14612154
42. SLC17A8+GLS2: listed by CellChatDB v2; Glutamate signalling; non-protein signaling; PMID 24155668, 14612154
43. SLC1A1+GLS: listed by CellChatDB v2; Glutamate signalling; non-protein signaling; PMID 24155668, 14612154
44. SLC1A1+GLS2: listed by CellChatDB v2; Glutamate signalling; non-protein signaling; PMID 24155668, 14612154
45. SLC1A2+GLS: listed by CellChatDB v2; Glutamate signalling; non-protein signaling; PMID 24155668, 14612154
46. SLC1A2+GLS2: listed by CellChatDB v2; Glutamate signalling; non-protein signaling; PMID 24155668, 14612154
47. SLC1A3+GLS: listed by CellChatDB v2; Glutamate signalling; non-protein signaling; PMID 24155668, 14612154
48. SLC1A3+GLS2: listed by CellChatDB v2; Glutamate signalling; non-protein signaling; PMID 24155668, 14612154
49. SLC1A6+GLS: listed by CellChatDB v2; Glutamate signalling; non-protein signaling; PMID 24155668, 14612154
50. SLC1A6+GLS2: listed by CellChatDB v2; Glutamate signalling; non-protein signaling; PMID 24155668, 14612154
51. SLC1A7+GLS: listed by CellChatDB v2; Glutamate signalling; non-protein signaling; PMID 24155668, 14612154
52. SLC1A7+GLS2: listed by CellChatDB v2; Glutamate signalling; non-protein signaling; PMID 24155668, 14612154